2,6-Dibromohydroquinone (cpd14964) in ModelSEED biochemistry

formula C6H4Br2O2, charge 0, mass 268.0; SMILES Oc1cc(Br)c(O)c(Br)c1; InChIKey IELUPRVYGHTVHQ-UHFFFAOYSA-N

KEGG C16248

Formed in:
- 2 NADPH + O2 + 3 H+ + Bromoxynil => H2O + 2 NADP + HCN + 2,6-Dibromohydroquinone (rxn07593, EC 1.14.13.50, 2.7.1.59)
- 2,6-Dibromophenol => 2,6-Dibromohydroquinone (rxn07598)
- NADPH + O2 + 4 H+ + Bromoxynil => H2O + NADP + HCN + 2,6-Dibromohydroquinone (rxn31530)
Consumed in:
- 2,6-Dibromohydroquinone => 2-Bromomaleylacetate (rxn07599)